A drug

[Properties]
* Formula: C17H20F6N2O3. C2H4O2
* Exact mass: 474.1589
* Mol weight: 474.39

[Efficacy]
* Antiarrhythmic, Sodium channel blocker

[Diseases]
* Atrial fibrillation/flutter

[Targets]
* SCN1A
* SCN2A
* SCN3A
* SCN4A
* SCN5A
* SCN8A
* SCN9A
* SCN10A
* SCN11A

[Pathways of the targets]
* Adrenergic signaling in cardiomyocytes (hsa04261)
* Dopaminergic synapse (hsa04728)

[Metabolism]
* Enzyme: CYP2D6

[Interactions]
* DDI search

[Class]
* Cardiovascular agent
* DG01653  Antiarrhythmics
* DG01652  Class I antiarrhythmic agent
* DG01650  Class Ic antiarrhythmic agent
* Metabolizing enzyme substrate
* DG01644  CYP2D6 substrate

The drug described above: Flecainide acetate (JP18/USP)
KEGG drug D00638
Also called: Tambocor (TN)

[Products]
* FLECAINIDE ACETATE (A-S Medication Solutions), FLECAINIDE ACETATE (A-S Medication Solutions), FLECAINIDE ACETATE (A-S Medication Solutions), FLECAINIDE ACETATE (A-S Medication Solutions), FLECAINIDE ACETATE (A-S Medication Solutions), FLECAINIDE ACETATE (ANI Pharmaceuticals), FLECAINIDE ACETATE (Amneal Pharmaceuticals LLC), FLECAINIDE ACETATE (Amneal Pharmaceuticals of New York LLC), FLECAINIDE ACETATE (Aurobindo Pharma Limited), FLECAINIDE ACETATE (AvPAK), FLECAINIDE ACETATE (Bryant Ranch Prepack), FLECAINIDE ACETATE (Bryant Ranch Prepack), FLECAINIDE ACETATE (Bryant Ranch Prepack), FLECAINIDE ACETATE (Bryant Ranch Prepack), FLECAINIDE ACETATE (Bryant Ranch Prepack), FLECAINIDE ACETATE (Bryant Ranch Prepack), FLECAINIDE ACETATE (Bryant Ranch Prepack), FLECAINIDE ACETATE (Bryant Ranch Prepack), FLECAINIDE ACETATE (Bryant Ranch Prepack), FLECAINIDE ACETATE (Bryant Ranch Prepack), FLECAINIDE ACETATE (Bryant Ranch Prepack), FLECAINIDE ACETATE (Bryant Ranch Prepack), FLECAINIDE ACETATE (Bryant Ranch Prepack), FLECAINIDE ACETATE (Bryant Ranch Prepack), FLECAINIDE ACETATE (Bryant Ranch Prepack), FLECAINIDE ACETATE (Bryant Ranch Prepack), FLECAINIDE ACETATE (Chartwell RX), FLECAINIDE ACETATE (Epic Pharma), FLECAINIDE ACETATE (Golden State Medical Supply), FLECAINIDE ACETATE (Hikma Pharmaceuticals USA), FLECAINIDE ACETATE (PD-Rx Pharmaceuticals), FLECAINIDE ACETATE (PD-Rx Pharmaceuticals), FLECAINIDE ACETATE (PD-Rx Pharmaceuticals), FLECAINIDE ACETATE (Proficient Rx LP), FLECAINIDE ACETATE (Rising Pharma Holdings), FLECAINIDE ACETATE (UNICHEM PHARMACEUTICALS (USA))

[Classification]
* Anatomical Therapeutic Chemical (ATC) classification > C CARDIOVASCULAR SYSTEM > C01 CARDIAC THERAPY > C01B ANTIARRHYTHMICS, CLASS I AND III > C01BC Antiarrhythmics, class Ic > C01BC04 Flecainide
* USP drug classification > Cardiovascular Agents > Antiarrhythmics > Vaughn Williams-Class I > Flecainide
* Therapeutic category of drugs in Japan > 2  Agents affecting individual organs > 21  Cardiovascular agents > 212  Antiarrhythmic agents > 2129  Others
* Drug groups > Cardiovascular agent > DG01653  Antiarrhythmics > DG01652  Class I antiarrhythmic agent > DG01650  Class Ic antiarrhythmic agent > DG00201  Flecainide
* Drug groups > Metabolizing enzyme substrate > DG01644  CYP2D6 substrate > DG00201  Flecainide
* Drug classes > Cardiovascular agent > DG01653  Antiarrhythmics
* Target-based classification of drugs > Ion channels > Voltage-gated ion channels > Sodium channels > SCN1A
* Target-based classification of drugs > Ion channels > Voltage-gated ion channels > Sodium channels > SCN2A
* Target-based classification of drugs > Ion channels > Voltage-gated ion channels > Sodium channels > SCN3A
* Target-based classification of drugs > Ion channels > Voltage-gated ion channels > Sodium channels > SCN4A
* Target-based classification of drugs > Ion channels > Voltage-gated ion channels > Sodium channels > SCN5A
* Target-based classification of drugs > Ion channels > Voltage-gated ion channels > Sodium channels > SCN8A
* Target-based classification of drugs > Ion channels > Voltage-gated ion channels > Sodium channels > SCN9A
* Target-based classification of drugs > Ion channels > Voltage-gated ion channels > Sodium channels > SCN10A
* Target-based classification of drugs > Ion channels > Voltage-gated ion channels > Sodium channels > SCN11A
* Drugs listed in the Japanese Pharmacopoeia > Chemicals
* Drug metabolizing enzymes and transporters [br08309.html] > Drug metabolizing enzymes

[Comment]
* Therapeutic category: 2129
* ATC code: C01BC04
* Chemical structure group: DG00201
* Product (DG00201): D00638<JP/US>

[Cross-references]
* CAS: 54143-56-5
* PubChem: 7847704
* ChEBI: 5091
* LigandBox: D00638
* NIKKAJI: J244.931E
